acetyl methyl tetramethyl tetralin
Homo sapiens, Comparative Toxicogenomics Database, MeSH C033116

Acetyl methyl tetramethyl tetralin results in increased expression of mRNA:
- EGFR, HIF1A, IL6, JAK2, MIR155, MIR93, MMP3, MMP9, SNAI1, SNAI2, STAT3, VEGFA, VIM, ZEB1 (PMID 34687775)
- MC2R (PMID 23084589)

Acetyl methyl tetramethyl tetralin results in decreased expression of mRNA:
- MIR17, MIR19B1, MIR20A, MIR92A1 (PMID 34687775)

Acetyl methyl tetramethyl tetralin results in increased activity of protein:
- CYP17A1 (PMID 23084589)
- NR1I3 (PMID 28927721)

Acetyl methyl tetramethyl tetralin results in decreased expression of:
- CYP21A2, HSD3B2 (PMID 23084589)

Acetyl methyl tetramethyl tetralin results in decreased activity of protein:
- CES1 (PMID 22489002)

Acetyl methyl tetramethyl tetralin results in increased expression of protein:
- MMP9 (PMID 34687775)

Interactions in context:
- acetyl methyl tetramethyl tetralin binds to and results in decreased activity of AR protein (PMID 15537743, 17762842)
- acetyl methyl tetramethyl tetralin inhibits the reaction [[6-fluorotestosterone co-treated with Norgestrel] binds to and results in increased activity of AR protein] (PMID 33049310)
- [acetyl methyl tetramethyl tetralin co-treated with Biotin co-treated with Pantothenic Acid co-treated with Dexamethasone co-treated with INS1 protein co-treated with 1-Methyl-3-isobutylxanthine co-treated with Thyroxine co-treated with TF protein] results in decreased expression of CIDEA mRNA (PMID 34323617)
- [acetyl methyl tetramethyl tetralin co-treated with Biotin co-treated with Pantothenic Acid co-treated with Dexamethasone co-treated with INS1 protein co-treated with 1-Methyl-3-isobutylxanthine co-treated with Thyroxine co-treated with TF protein] results in increased expression of CIDEC mRNA (PMID 34323617)
- [acetyl methyl tetramethyl tetralin co-treated with Cyclic AMP] results in decreased activity of CYP17A1 protein (PMID 23084589)
- [acetyl methyl tetramethyl tetralin co-treated with Cyclic AMP] results in increased activity of CYP17A1 protein (PMID 23084589)
- [galaxolide co-treated with acetyl methyl tetramethyl tetralin] results in increased expression of EGFR mRNA (PMID 34687775)
- acetyl methyl tetramethyl tetralin binds to and results in increased activity of ESR1 protein (PMID 17762842, 33049310)
- acetyl methyl tetramethyl tetralin binds to and results in decreased activity of ESR2 protein (PMID 15537743, 33049310)
- [galaxolide co-treated with acetyl methyl tetramethyl tetralin] results in increased expression of HIF1A mRNA (PMID 34687775)
- galaxolide inhibits the reaction [acetyl methyl tetramethyl tetralin results in increased expression of HIF1A mRNA] (PMID 34687775)
- galaxolide inhibits the reaction [acetyl methyl tetramethyl tetralin results in increased expression of HIF1A protein] (PMID 34687775)
- [galaxolide co-treated with acetyl methyl tetramethyl tetralin] results in increased expression of IL6 mRNA (PMID 34687775)
- [acetyl methyl tetramethyl tetralin co-treated with Biotin co-treated with Pantothenic Acid co-treated with Dexamethasone co-treated with INS1 protein co-treated with 1-Methyl-3-isobutylxanthine co-treated with Thyroxine co-treated with TF protein] results in decreased expression of SDHA protein (PMID 34323617)
- [galaxolide co-treated with acetyl methyl tetramethyl tetralin] results in increased expression of JAK2 mRNA (PMID 34687775)
- [galaxolide co-treated with acetyl methyl tetramethyl tetralin] results in increased expression of KDR mRNA (PMID 34687775)
- [acetyl methyl tetramethyl tetralin co-treated with Cyclic AMP] results in decreased expression of MC2R mRNA (PMID 23084589)
- [galaxolide co-treated with acetyl methyl tetramethyl tetralin] results in increased expression of MIR155 mRNA (PMID 34687775)
- galaxolide inhibits the reaction [acetyl methyl tetramethyl tetralin results in increased expression of MIR155 mRNA] (PMID 34687775)
- [galaxolide co-treated with acetyl methyl tetramethyl tetralin] results in decreased expression of MIR17 mRNA (PMID 34687775)
- [galaxolide co-treated with acetyl methyl tetramethyl tetralin] results in decreased expression of MIR19B1 mRNA (PMID 34687775)
- [galaxolide co-treated with acetyl methyl tetramethyl tetralin] results in decreased expression of MIR20A mRNA (PMID 34687775)
- [galaxolide co-treated with acetyl methyl tetramethyl tetralin] results in decreased expression of MIR92A1 mRNA (PMID 34687775)
- [galaxolide co-treated with acetyl methyl tetramethyl tetralin] results in increased expression of MIR93 mRNA (PMID 34687775)
- galaxolide promotes the reaction [acetyl methyl tetramethyl tetralin results in increased expression of MIR93 mRNA] (PMID 34687775)
- [galaxolide co-treated with acetyl methyl tetramethyl tetralin] results in increased expression of MMP3 mRNA (PMID 34687775)
- [galaxolide co-treated with acetyl methyl tetramethyl tetralin] results in increased expression of MMP9 mRNA (PMID 34687775)
- [galaxolide co-treated with acetyl methyl tetramethyl tetralin] results in increased expression of MMP9 protein (PMID 34687775)
- acetyl methyl tetramethyl tetralin binds to and results in increased activity of NR1I2 protein (PMID 33049310)
- acetyl methyl tetramethyl tetralin binds to and results in decreased activity of PGR protein (PMID 15537743)
- acetyl methyl tetramethyl tetralin binds to and affects the activity of PPARG protein (PMID 33049310)
- acetyl methyl tetramethyl tetralin binds to and results in increased activity of PPARG protein (PMID 24155963)
- [galaxolide co-treated with acetyl methyl tetramethyl tetralin] results in increased expression of SNAI1 mRNA (PMID 34687775)
- [galaxolide co-treated with acetyl methyl tetramethyl tetralin] results in increased expression of SNAI2 mRNA (PMID 34687775)
- galaxolide promotes the reaction [acetyl methyl tetramethyl tetralin results in increased expression of SNAI2 mRNA] (PMID 34687775)
- [galaxolide co-treated with acetyl methyl tetramethyl tetralin] results in increased expression of STAT3 mRNA (PMID 34687775)
- acetyl methyl tetramethyl tetralin binds to and results in decreased activity of THRA protein (PMID 33049310)
- acetyl methyl tetramethyl tetralin binds to and affects the activity of THRB protein (PMID 33049310)
- [galaxolide co-treated with acetyl methyl tetramethyl tetralin] results in increased expression of VEGFA mRNA (PMID 34687775)
- galaxolide inhibits the reaction [acetyl methyl tetramethyl tetralin results in increased expression of VEGFA protein] (PMID 34687775)
- [galaxolide co-treated with acetyl methyl tetramethyl tetralin] results in increased expression of VIM mRNA (PMID 34687775)
- galaxolide inhibits the reaction [acetyl methyl tetramethyl tetralin results in increased expression of VIM mRNA] (PMID 34687775)
- acetyl methyl tetramethyl tetralin promotes the reaction [galaxolide results in increased expression of ZEB1 mRNA] (PMID 34687775)
- galaxolide promotes the reaction [acetyl methyl tetramethyl tetralin results in increased expression of ZEB1 mRNA] (PMID 34687775)

Effects on cell and tissue processes:
- acetyl methyl tetramethyl tetralin results in increased cell chemotaxis, in Brain, Cell Line, Tumor, Spheroids, Cellular (PMID 34687775)
- [galaxolide co-treated with acetyl methyl tetramethyl tetralin] results in increased cell chemotaxis, in Brain, Cell Line, Tumor, Spheroids, Cellular (PMID 34687775)
- [acetyl methyl tetramethyl tetralin co-treated with Biotin co-treated with Pantothenic Acid co-treated with Dexamethasone co-treated with INS1 protein co-treated with 1-Methyl-3-isobutylxanthine co-treated with Thyroxine co-treated with TF protein] results in increased cell population proliferation, in Adipocytes, Cells, Cultured (PMID 34323617)
- [acetyl methyl tetramethyl tetralin co-treated with Biotin co-treated with Pantothenic Acid co-treated with Dexamethasone co-treated with INS1 protein co-treated with 1-Methyl-3-isobutylxanthine co-treated with Thyroxine co-treated with TF protein] affects cellular lipid metabolic process, in Adipocytes, Cells, Cultured (PMID 34323617)
- [[acetyl methyl tetramethyl tetralin co-treated with Biotin co-treated with Pantothenic Acid co-treated with Dexamethasone co-treated with INS1 protein co-treated with 1-Methyl-3-isobutylxanthine co-treated with Thyroxine co-treated with TF protein] affects cellular lipid metabolic process] which results in increased abundance of Lipids, in Adipocytes, Cells, Cultured (PMID 34323617)
- acetyl methyl tetramethyl tetralin results in increased cellular response to DNA damage stimulus, in Brain, Cell Line, Tumor (PMID 34687775)
- [galaxolide co-treated with acetyl methyl tetramethyl tetralin] results in increased cellular response to DNA damage stimulus, in Brain, Cell Line, Tumor (PMID 34687775)
- [acetyl methyl tetramethyl tetralin co-treated with Biotin co-treated with Pantothenic Acid co-treated with Dexamethasone co-treated with INS1 protein co-treated with 1-Methyl-3-isobutylxanthine co-treated with Thyroxine co-treated with TF protein] affects fatty acid transport, in Adipocytes, Cells, Cultured (PMID 34323617)
- [[acetyl methyl tetramethyl tetralin co-treated with Biotin co-treated with Pantothenic Acid co-treated with Dexamethasone co-treated with INS1 protein co-treated with 1-Methyl-3-isobutylxanthine co-treated with Thyroxine co-treated with TF protein] affects fatty acid transport] which results in decreased import of Fatty Acids, in Adipocytes, Cells, Cultured (PMID 34323617)
- [acetyl methyl tetramethyl tetralin co-treated with Biotin co-treated with Pantothenic Acid co-treated with Dexamethasone co-treated with INS1 protein co-treated with 1-Methyl-3-isobutylxanthine co-treated with Thyroxine co-treated with TF protein] results in decreased mitochondrion organization, in Adipocytes, Cells, Cultured (PMID 34323617)
- [[acetyl methyl tetramethyl tetralin co-treated with Biotin co-treated with Pantothenic Acid co-treated with Dexamethasone co-treated with INS1 protein co-treated with 1-Methyl-3-isobutylxanthine co-treated with Thyroxine co-treated with TF protein] results in decreased mitochondrion organization] which results in decreased expression of SDHA protein, in Adipocytes, Cells, Cultured (PMID 34323617)
- acetyl methyl tetramethyl tetralin results in increased wound healing, spreading of cells, in Brain, Cell Line, Tumor (PMID 34687775)
- [galaxolide co-treated with acetyl methyl tetramethyl tetralin] results in increased wound healing, spreading of cells, in Brain, Cell Line, Tumor (PMID 34687775)
